Organism: Pseudomonas aeruginosa PAO1
Location: Cell inner membrane; Multi-pass membrane protein
General function: Involved in transport
Specific function: Transporter for GABA

Protein: GABA permease (gabP, PA0129)